USP4: innate immunity interactions
Curated in InnateDB. Organism: Homo sapiens.

DDX58 interacts with USP4 (physical association). affinity chromatography technology, PMID 23388719; anti bait coimmunoprecipitation, epithelial cell, cervical cancer cell line, PMID 23388719
USP4 interacts with TRAF6 (physical association). affinity chromatography technology, PMID 22029577; anti bait coimmunoprecipitation, epithelial cell, embryonic kidney cell line, PMID 22262844
USP4 interacts with USP11 (physical association). anti tag coimmunoprecipitation, epithelial cell, embryonic kidney cell line, PMID 19615732; affinity chromatography technology, PMID 19615732; affinity chromatography technology, PMID 22706160